Subunit: FHL2
Organism: Homo sapiens

Complexes listed under this subunit:
- FHL2 homodimer complex: FHL2 [CORUM; PMID 11046156]
- FHL2-ACT complex: FHL2, FHL5 [CORUM, Compleat; PMID 11046156]
- FHL2-FHL3 complex: FHL3, FHL2 [CORUM, Compleat; PMID 11046156]
- FHL2-CREB complex: CREB1, FHL2 [CORUM, Compleat; PMID 11046156]